Organism: Homo sapiens

Regulation collected from pathway and interaction resources:
1. MYC (Myc proto-oncogene protein) activates [this gene product] [SPIKE; PMID 17093053]
2. AR (Androgen receptor) induces transcription of [this gene product] [DoRothEA-A, DoRothEA-reviews, HTRIdb, DoRothEA confidence A; PMID 17721441, 20610535]
3. FOXP3 (Forkhead box protein P3) regulates transcription of [this gene product] [HTRIdb; PMID 20554955]
4. Binding partners, no direction known: MRPS15 [HINT, IntAct; PMID 22841715, 32522994, 32737313, 33602856, 33961781, 34127662, 35676484, 36480258, 37141370, 37503168]; MRPS18B [HINT, IntAct; PMID 22003127, 30962385, 32522994, 32737313, 32812867, 33243891, 33602856, 33961781, 34127662, 35676484, 36480258, 36482135, 37141370, 37503168]

Intercellular roles and location: intracellular

Target: MRPS27
Identifier: Q92552
Protein name: Small ribosomal subunit protein mS27